MNXR152578: ribose-phosphate diphosphokinase

Reaction: 5-phospho-alpha-D-ribose 1-diphosphate (MNXM1104453) + H(+) (MNXM1) + dAMP (MNXM432) = aldehydo-D-ribose 5-phosphate (MNXM1363911) + dATP (MNXM286)
Mass and charge balanced.
Compounds:
- 5-phospho-alpha-D-ribose 1-diphosphate (MNXM1104453; chebi:58017), C5H8O14P3, charge -5, SMILES O=P([O-])([O-])OC[C@H]1O[C@H](OP(=O)([O-])OP(=O)([O-])[O-])[C@H](O)[C@@H]1O
- H(+) (MNXM1; mnx:PROTON), H, charge 1, SMILES [H+]
- dAMP (MNXM432; chebi:58245), C10H12N5O6P, charge -2, SMILES NC1=NC=NC2=C1N=CN2[C@H]1C[C@H](O)[C@@H](COP(=O)([O-])[O-])O1
- aldehydo-D-ribose 5-phosphate (MNXM1363911; chebi:58273), C5H9O8P, charge -2, SMILES O=C[C@H](O)[C@H](O)[C@H](O)COP(=O)([O-])[O-]
- dATP (MNXM286; chebi:61404), C10H12N5O12P3, charge -4, SMILES NC1=NC=NC2=C1N=CN2[C@H]1C[C@H](O)[C@@H](COP(=O)([O-])OP(=O)([O-])OP(=O)([O-])[O-])O1
EC numbers: 2.7.6.1 (ribose-phosphate diphosphokinase)

The same reaction in each source database:
- SABIO-RK 13914: D-Ribose 5-phosphate + dATP = dAMP + 5-Phospho-alpha-D-ribose 1-diphosphate
